MNXR161433: Phospholipid: diacylglycerol acyltransferase (16:1(9Z)/14:0/16:1(9Z))

Reaction: 1,2-Diacyl-sn-glycerol(16:1(9Z)/14:0) (MNXM1091519) + Phosphatidylethanolamine(22:6(4Z,7Z,10Z,13Z,16Z,19Z)/16:1(9Z)) (MNXM1093913) = 1-22:6(4Z,7Z,10Z,13Z,16Z,19Z)-2-lysophosphatidylethanolamine (MNXM1091658) + Triacylglycerol (16:1(9Z)/14:0/16:1(9Z)) (MNXM1094187)
Not balanced or not checked.
Compounds:
- 1,2-Diacyl-sn-glycerol(16:1(9Z)/14:0) (MNXM1091519; biggM:12dgr1619Z140)
- Phosphatidylethanolamine(22:6(4Z,7Z,10Z,13Z,16Z,19Z)/16:1(9Z)) (MNXM1093913; biggM:pe226n31619Z)
- 1-22:6(4Z,7Z,10Z,13Z,16Z,19Z)-2-lysophosphatidylethanolamine (MNXM1091658; biggM:1agpe226)
- Triacylglycerol (16:1(9Z)/14:0/16:1(9Z)) (MNXM1094187; biggM:tag1619Z1401619Z)

The same reaction in each source database:
- BiGG PLDAGAT_HDE_MYRS_HDE_PE_15_c (Phospholipid: diacylglycerol acyltransferase (16:1(9Z)/14:0/16:1(9Z))): 1-22:6(4Z,7Z,10Z,13Z,16Z,19Z)-2-lysophosphatidylethanolamine + Triacylglycerol (16:1(9Z)/14:0/16:1(9Z)) = 1,2-Diacyl-sn-glycerol(16:1(9Z)/14:0) + Phosphatidylethanolamine(22:6(4Z,7Z,10Z,13Z,16Z,19Z)/16:1(9Z))
